Organism: Prochlorococcus marinus (strain NATL2A)

Sub-pathway: (S)-dihydroorotate from bicarbonate
Step 2 of 3: Aspartate carbamoyltransferase catalytic subunit, gene pyrB (PMN2A_1600), UniProt Q46HE0, EC 2.1.3.2
  carbamoyl phosphate + L-aspartate = N-carbamoyl-L-aspartate + phosphate + H(+) [RHEA:20013]
  Evidence for the pathway: by sequence model

Sub-pathway: UMP from orotate
Step 2 of 2: Orotidine 5'-phosphate decarboxylase, gene pyrF (PMN2A_0899), UniProt Q46JD8, EC 4.1.1.23
  orotidine 5'-phosphate + H(+) = UMP + CO2 [RHEA:11596]
  Function: Catalyzes the decarboxylation of orotidine 5'-monophosphate (OMP) to uridine 5'-monophosphate (UMP).
  Evidence for the pathway: by sequence model

Pathway: UMP biosynthesis via de novo pathway (pyrimidine metabolism) in Prochlorococcus marinus (strain NATL2A).
